# ARFGAP3
Type: protein
Organism: Homo sapiens
Identifier: Q9NP61
Protein name: ADP-ribosylation factor GTPase-activating protein 3

Curated causal relations that act on it:
1. (2S)-2-[[2-(2,3-dihydro-1H-inden-5-yloxy)-9-[(4-phenylphenyl)methyl]-6-purinyl]amino]-3-phenyl-1-propanol (chemical) down-regulates the activity of ARFGAP3 by chemical inhibition.
  Evidence (PMID 26152429; in vitro): Here we present structure-activity relationship (SAR) studies of QS11 analogs in two assays: direct inhibition of enzymatic activity of purified ARFGAP1 protein and cellular activation of the Wnt/β-catenin pathway. The results confirm the direct inhibition of ARFGAP1 by QS11, and also suggest the presence of other potential cellular targets of QS11